Members of one enzyme class:

- Other oxidoreductases

These make up enzyme class EC 1.97.-.-: Oxidoreductases > Other oxidoreductases.
